KLF6: pathway-derived functional interactions
Reactome functional interaction network. Organism: Homo sapiens.

KLF6 is acted on by [expression control] BATF, BCL11A, BCL3, EBF1, JUN, MEF2A, MEF2C, NFKB1, PAX5, PBX3, POU2F2, SPI1, STAT3.